# DosR regulon

Organism: Mycobacterium tuberculosis H37Rv
Source: RegPrecise 3
Regulator type: Transcription factor
Regulation mode: activator
Size: 43 genes in 25 operons
Method: comparative genomics reconstruction; positions are relative to the first gene's start codon

Regulated operons:
- Rv2623 usp. Site: TGAGGACCTAAGCCCGTT at -130 (score 3.5). Genes: Rv2623 usp (Rv2623): universal stress protein.
- ctpF. Sites: CTGGACCGTAGGTCCCTG at -111 (score 4.2); GGATGACTTACGGCCCTG at -89 (score 4). Genes: ctpF (Rv1997): cation-transporting ATPase.
- DGAT. Site: GGAGGACCTTTGGCCCTG at -93 (score 4.3). Genes: DGAT (Rv3130c): wax-dgat acyltransferase.
- Rv0079-Rv0080. Site: ATGGGACTTTCGGCCCTG at -88 (score 4.6). Genes: Rv0079: hypothetical protein; Rv0080: hypothetical protein.
- Rv2629-Rv2630-Rv2631. Site: GGATGACTTTGGTCCCTA at -300 (score 4.2). Genes: Rv2629: hypothetical protein, eRF1_3 family; Rv2630: hypothetical protein, archease protein family; Rv2631: hypothetical protein.
- otsB1. Site: ATGAGGCTTTAGTCCCCA at -66 (score 3.5). Genes: otsB1 (Rv2006): trehalose-6-phosphate phosphatase.
- Rv2005c-Rv2004c-Rv2003c. Site: TGGGGACTAAAGCCTCAT at -70 (score 3.5). Genes: Rv2005c: universal stress protein; Rv2004c: hypothetical protein; Rv2003c: hypothetical protein.
- Rv3134c-dosR-dosS. Sites: TAAGGACTAACGGCCCTC at -112 (score 4.6); TGGGGACCAACGCCCCTG at -91 (score 4.3). Genes: Rv3134c: universal stress protein; dosR (Rv3133c): two component transcriptional regulator, DosR; dosS (Rv3132c): two-component sensor histidine kinase, DosS.
- acg. Sites: TAGGGACAGAAGTCCCCG at -133 (score 4.6); TGGGGACCATTGACCCTG at -76 (score 4.6). Genes: acg (Rv2032): nitroreductase.
- Rv1733c-Rv1732c. Sites: AAGGGGCGAAAGTCCCTT at -145 (score 4.2); TCGTGACCGACGTCCCCA at -63 (score 4.1); CAAGGCCGAACGACCCTA at -41 (score 4.6). Genes: Rv1733c: probable conserved transmembrane protein; Rv1732c: hypothetical protein.
- Rv1734c. Site: TGGGGACCGAAGTCCCCG at -48 (score 4.6). Genes: Rv1734c: pyruvate dehydrogenase (E2 component).
- hspX-Mb2055c-pfkB-usp-dosT-usp-Rv2025c. Sites: CAGGGTCAATGGTCCCCA at -138 (score 4.6); CGGGGACTTCTGTCCCTA at -81 (score 4.6). Genes: hspX (Rv2031c): heat shock protein HspX_1; Mb2055c (Rv2030c): Erythromycin esterase; pfkB (Rv2029c): probable phosphofructokinase; usp (Rv2028c): universal stress protein; dosT (Rv2027c): two-component system sensor kinase, DosT; usp (Rv2026c): universal stress protein; Rv2025c: hypotetical protein.
- Rv2626c-Rv2625c-usp. Sites: CGGGGCCGATCGGCATCA at -255 (score 3.8); ACGGGTCCATCGACCCGC at -112 (score 3.8); ACGGGTCAAACGACCCTA at -89 (score 4.2). Genes: Rv2626c: putative signal-transduction protein with CBS domains; Rv2625c: conserved transmembrane alanine and leucine rich protein; usp (Rv2624c): universal stress protein.
- Rv1996. Site: TAGGGACCATCGCCTCCT at -75 (score 3.8). Genes: Rv1996: universal stress protein.
- Erg3_1. Sites: TAGGGCATAAAGTCTCTA at -155 (score 4.3); TAGGGAACAACGGCCTTC at -122 (score 4.2). Genes: Erg3_1 (Rv1814): membrane-bound C-5 sterol desaturase Erg3_1.
- Rv0571c. Site: CAGGGACCTAATTCCATA at -51 (score 4.2). Genes: Rv0571c: hypothetical protein, , probably phosphoribosyltransferase.
- Rv1813c. Sites: GAAGGCCGTTGTTCCCTA at -304 (score 4.2); TAGAGACTTTATGCCCTA at -271 (score 4.3). Genes: Rv1813c: hypothetical protein.
- Rv2628. Sites: TAGGGACTTACGTCCCGC at -275 (score 4.7); AAGTGACGAAAGACCCCA at -36 (score 4.2). Genes: Rv2628: hypothetical protein.
- narK2-narX. Sites: TAGGGCCTGAAGTCCCGG at -171 (score 4.6); TGGGGACTTCCGGCCCTA at -109 (score 4.6). Genes: narK2 (Rv1737c): nitrate/nitrite transporter protein; narX (Rv1736c): Probable nitrate reductase NarX.
- Rv1738. Sites: TAGGGCCGGAAGTCCCCA at -195 (score 4.6); CCGGGACTTCAGGCCCTA at -133 (score 4.6). Genes: Rv1738: hypothetical protein.
- Rv0078A. Site: CAGGGCCGAAAGTCCCAT at -332 (score 4.6). Genes: Rv0078A: hypothetical protein, nucleotidyl transferase of unknown function (DUF1814).
- Rv0574c-Rv0573c. Site: TGAGGACCTTCGGCCCCA at -111 (score 4.5). Genes: Rv0574c: polyglutamate synthase; Rv0573c: nicotinic acid phosphoribosyltransferase.
- fdxA. Site: TAAGGCCTTTGGTCCTTT at -76 (score 4.6). Genes: fdxA (Rv2007c): 4Fe-4S ferredoxin, iron-sulfur binding protein.
- Rv3131. Site: CAGGGCCAAAGGTCCTCC at -109 (score 4.3). Genes: Rv3131: nitroreductase.
- Rv2627c. Sites: TGGGGTCTTTCGTCACTT at -291 (score 4.2); TAGGGCACTTGGGCCACC at -121 (score 3.7); GCGGGACGTAAGTCCCTA at -52 (score 4.7). Genes: Rv2627c: hypothetical protein.

Biological process: Dormancy
Effector: Oxygen; Carbon monoxide; Nitric oxide
Regulator family: LuxR
Regulator locus tag: Rv3133c
Regulog: DosR - Actinomycetales
